Reaction: 3-(methylsulfanyl)propanoyl-CoA (MNXM10065) + NADH (MNXM10) + CO2 (MNXM13) = 4-methylsulfanyl-2-oxobutanoate (MNXM276) + CoA (MNXM727276) + NAD(+) (MNXM8)
Mass and charge balanced.
Compounds:
- 3-(methylsulfanyl)propanoyl-CoA (MNXM10065; chebi:82815), C25H38N7O17P3S2, charge -4, SMILES CSCCC(=O)SCCNC(=O)CCNC(=O)[C@H](O)C(C)(C)COP(=O)([O-])OP(=O)([O-])OC[C@H]1O[C@@H](N2C=NC3=C2N=CN=C3N)[C@H](O)[C@@H]1OP(=O)([O-])[O-]
- NADH (MNXM10; chebi:57945), C21H27N7O14P2, charge -2, SMILES NC(=O)C1=CN([C@@H]2O[C@H](COP(=O)([O-])OP(=O)([O-])OC[C@H]3O[C@@H](N4C=NC5=C4N=CN=C5N)[C@H](O)[C@@H]3O)[C@@H](O)[C@H]2O)C=CC1
- CO2 (MNXM13; chebi:16526), CO2, charge 0, SMILES O=C=O
- 4-methylsulfanyl-2-oxobutanoate (MNXM276; chebi:16723), C5H7O3S, charge -1, SMILES CSCCC(=O)C(=O)[O-]
- CoA (MNXM727276; chebi:57287), C21H32N7O16P3S, charge -4, SMILES CC(C)(COP(=O)([O-])OP(=O)([O-])OC[C@H]1O[C@@H](N2C=NC3=C2N=CN=C3N)[C@H](O)[C@@H]1OP(=O)([O-])[O-])[C@@H](O)C(=O)NCCC(=O)NCCS
- NAD(+) (MNXM8; chebi:57540), C21H26N7O14P2, charge -1, SMILES NC(=O)C1=CC=C[N+]([C@@H]2O[C@H](COP(=O)([O-])OP(=O)([O-])OC[C@H]3O[C@@H](N4C=NC5=C4N=CN=C5N)[C@H](O)[C@@H]3O)[C@@H](O)[C@H]2O)=C1

The same reaction in each source database:
- SABIO-RK: NAD+ + Coenzyme A + 4-Methylthio-2-oxobutanoate = NADH + H+ + CO2 + 3-Methylthiopropanoyl-CoA

Names: oxoglutarate dehydrogenase (succinyl-transferring); dihydrolipoyl dehydrogenase; dihydrolipoyllysine-residue succinyltransferase
EC numbers: 1.2.4.2 (oxoglutarate dehydrogenase (succinyl-transferring)); 1.8.1.4 (dihydrolipoyl dehydrogenase); 2.3.1.61 (dihydrolipoyllysine-residue succinyltransferase)
Source identifiers: SABIO-RK 8166
MetaNetX MNXR133737
